MNXR190289: nicotinate-nucleotide--dimethylbenzimidazole phosphoribosyltransferase

Reaction: 1H-benzimidazole + nicotinate beta-D-ribonucleotide = H(+) + nicotinate + benzimidazole ribotide phosphate
Mass and charge balanced.
EC numbers: 2.4.2.21 (nicotinate-nucleotide--dimethylbenzimidazole phosphoribosyltransferase)

The same reaction in each source database:
- MetaCyc RXN-19298: beta-nicotinate D-ribonucleotide + benzimidazole => benzimidazole ribotide phosphate + nicotinate + H+
- ModelSEED rxn43847: Nicotinate ribonucleotide + Benzimidazole = H+ + Niacin + N1-(5'-phospho-alpha-D-ribosyl)-benzimidazole
